MNXR111334: malonyl-CoA:pterocarpan-7-O-beta-D-glucoside 6''-O-malonyltransferase

Reaction: malonyl-CoA (MNXM1106093) + H(+) (MNXM1) + (-)-Medicocarpin (MNXM2883) = Medicarpin 3-O-glucoside-6'-malonate (MNXM5351) + CoA (MNXM727276)
Mass and charge balanced.
Compounds:
- malonyl-CoA (MNXM1106093; chebi:57384), C24H33N7O19P3S, charge -5, SMILES CC(C)(COP(=O)([O-])OP(=O)([O-])OC[C@H]1O[C@@H](N2C=NC3=C2N=CN=C3N)[C@H](O)[C@@H]1OP(=O)([O-])[O-])[C@@H](O)C(=O)NCCC(=O)NCCSC(=O)CC(=O)[O-]
- H(+) (MNXM1; mnx:PROTON), H, charge 1, SMILES [H+]
- (-)-Medicocarpin (MNXM2883; chebi:80390), C22H24O9, charge 0, SMILES COC1=CC2=C(C=C1)[C@@H]1COC3=CC(O[C@@H]4O[C@H](CO)[C@@H](O)[C@H](O)[C@H]4O)=CC=C3[C@@H]1O2
- Medicarpin 3-O-glucoside-6'-malonate (MNXM5351; chebi:80391), C25H26O12, charge 0, SMILES COC1=CC2=C(C=C1)[C@@H]1COC3=CC(O[C@@H]4O[C@H](COC(=O)CC(=O)O)[C@@H](O)[C@H](O)[C@H]4O)=CC=C3[C@@H]1O2
- CoA (MNXM727276; chebi:57287), C21H32N7O16P3S, charge -4, SMILES CC(C)(COP(=O)([O-])OP(=O)([O-])OC[C@H]1O[C@@H](N2C=NC3=C2N=CN=C3N)[C@H](O)[C@@H]1OP(=O)([O-])[O-])[C@@H](O)C(=O)NCCC(=O)NCCS
EC numbers: 2.3.1.115 (isoflavone-7-O-beta-glucoside 6''-O-malonyltransferase)

The same reaction in each source database:
- KEGG R07741 (malonyl-CoA:pterocarpan-7-O-beta-D-glucoside 6''-O-malonyltransferase): (-)-Medicocarpin + Malonyl-CoA <=> Medicarpin 3-O-glucoside-6'-malonate + CoA
- MetaCyc RXN-4204: malonyl-CoA + (-)-medicarpin-3-O-glucoside => (-)-medicarpin-3-O-glucoside-6''-malonate + coenzyme A
- ModelSEED rxn07555 (malonyl-CoA:pterocarpan-7-O-beta-D-glucoside 6''-O-malonyltransferase; R07741; malonyl-CoA:pterocarpan-7-O-beta-D-glucoside 6"-O-malonyltransferase): Malonyl-CoA + (-)-Medicocarpin = CoA + Medicarpin 3-O-glucoside-6'-malonate
